# Dhfr-Hspa2 complex
Organism: Rattus norvegicus
Source: CORUM 5.0

Subunits:
- Dhfr
- Hspa2